MetaCyc pathway: pyruvate fermentation to acetate VI

4 reactions in ModelSEED biochemistry, ordered through shared intermediates.

1. rxn00285 | Succinate:CoA ligase (ADP-forming) | ATP + CoA + Succinate <=> ADP + Phosphate + Succinyl-CoA | EC 6.2.1.5; dG'0 0.8 +/- 0.0 kcal/mol (openTECR)
2. rxn25164 | RXN-8807.c | Acetyl-CoA + Succinate <=> Acetate + Succinyl-CoA | EC 2.8.3.18; dG'0 -1.5 +/- 1.5 kcal/mol (dGPredictor)
3. rxn20651 | pyruvate oxidoreductase | CoA + Pyruvate + Oxidized-ferredoxins <=> CO2 + Acetyl-CoA + H+ + Reduced-ferredoxins | EC 1.2.7.1
4. rxn45876 | unnamed reaction | CoA + Pyruvate + 2 Oxidized-ferredoxins <=> CO2 + Acetyl-CoA + H+ + 2 Reduced-ferredoxins

Classes: Pyruvate Fermentation to Acetate; Fermentation to Acetate; Fermentation of Pyruvate; Fermentation to Short-Chain Fatty Acids; ; Carboxylate Degradation; Generation of Precursor Metabolite and Energy; Degradation/Utilization/Assimilation

Contains: acetate formation from acetyl-CoA (succinate)